KCNAB2 (Homo sapiens): relations recorded in HumanCyc
The pairs below are inferred automatically from reactions and complexes. Any citations are for those, not for the pair itself.

KCNAB2 catalyses a step that follows the step catalysed by ATP1A1 [PMID 2430951, 2477373, 2559024, 2838329, 8798450, 8918259 and 64 more]; ATP1A2 [PMID 2430951, 2477373, 2559024, 2838329, 8798450, 8918259 and 64 more]; ATP1A3 [PMID 2430951, 2477373, 2559024, 2838329, 8798450, 8918259 and 64 more]; ATP1A4 [PMID 2430951, 2477373, 2559024, 2838329, 8798450, 8918259 and 64 more]; ATP1B1 [PMID 2430951, 2477373, 2559024, 2838329, 8798450, 8918259 and 64 more]; ATP1B2 [PMID 2430951, 2477373, 2559024, 2838329, 8798450, 8918259 and 64 more]; ATP1B3 [PMID 2430951, 2477373, 2559024, 2838329, 8798450, 8918259 and 64 more]; FXYD2 [PMID 2430951, 2477373, 2559024, 2838329, 8798450, 8918259 and 64 more]; NKAIN1; NKAIN2; NKAIN3; NKAIN4.
KCNAB2 catalyses a step that precedes the step catalysed by ATP1A1 [PMID 2430951, 2477373, 2559024, 2838329, 8798450, 8918259 and 64 more]; ATP1A2 [PMID 2430951, 2477373, 2559024, 2838329, 8798450, 8918259 and 64 more]; ATP1A3 [PMID 2430951, 2477373, 2559024, 2838329, 8798450, 8918259 and 64 more]; ATP1A4 [PMID 2430951, 2477373, 2559024, 2838329, 8798450, 8918259 and 64 more]; ATP1B1 [PMID 2430951, 2477373, 2559024, 2838329, 8798450, 8918259 and 64 more]; ATP1B2 [PMID 2430951, 2477373, 2559024, 2838329, 8798450, 8918259 and 64 more]; ATP1B3 [PMID 2430951, 2477373, 2559024, 2838329, 8798450, 8918259 and 64 more]; FXYD2 [PMID 2430951, 2477373, 2559024, 2838329, 8798450, 8918259 and 64 more]; NKAIN1; NKAIN2; NKAIN3; NKAIN4.
KCNAB2 controls transport of the chemical potassium(1+) [PMID 9023774, 9230439, 9452476, 9831708, 10025409, 10219239 and 51 more].